Methylglyoxal degradation in Rhodopseudomonas palustris (strain ATCC BAA-98 / CGA009)

Class: Secondary metabolite metabolism

Sub-pathway: (R)-lactate from methylglyoxal
Step 2 of 2: Hydroxyacylglutathione hydrolase, gene gloB (RPA0610), UniProt Q6NC62, EC 3.1.2.6
  an S-(2-hydroxyacyl)glutathione + H2O = a 2-hydroxy carboxylate + glutathione + H(+) [RHEA:21864]
  Cofactors: Zn(2+)
  Evidence for the pathway: by sequence model
